Organism: Saccharomyces cerevisiae S288C
EC: 6.3.2.1
Copies in the complex: 2

Function:
Required for pantothenic acid biosynthesis.

Reactions catalysed:
β-Alanine + Adenosine triphosphate + (R)-pantoate => Adenosine monophosphate + Pyrophosphate + Hydrogen Ion + Pantothenic acid

Enzyme or complex: pantothenate synthetase (Pantoate--beta-alanine ligase, PAN6, UniProt P40459)